Organisms with evidence: Arabidopsis thaliana
Source: PlantCyc 17.0

Steps:
1. L-glutamate + glyoxylate <=> 2-oxoglutarate + glycine (EC 2.6.1.4)
   enzyme: glycine transaminase [Arabidopsis thaliana], encoded by AOAT1 (AT1G23310); located in peroxisome; evidence: PMID 12631323, 12529529. Note: AOAT1 (GGAT1) is peroxisomal located. Knock-out plants have reduced activity of AOAT, GPAT (glutamate:pyruvate aminotransferase), AGAT (alanine:glyoxylate aminotransferase) and GGAT (glutamate:glyoxylate aminotransferase). The GGAT and AGAT activities were reduced most drastically. These indicate AOAT1 is primarily involved in photorespiration. Similary, AOAT2 (GGAT2), which is predicted to be located in the peroxisome, is likely involved in photorespiration. In vitro assay of the recombinant proteins indicated that GGAT1 and GGAT2 have four aminotransferase activities, namely GGAT, AGAT, GPAT and AOAT. The two recombinant proteins exhibited very similar Km values towards amino acid substrates glutamate and alanine, as well as the oxoacid substrates glyoxylate, pyruvate and 2-oxoglutarate.
   enzyme: glyoxylate aminotransferase [Arabidopsis thaliana], encoded by AGT1 (AT2G13360)
   enzyme: glycine transaminase [Arabidopsis thaliana], encoded by AOAT2 (AT1G70580); located in peroxisome; evidence: PMID 12529529. Note: In vitro assay of the recombinant proteins indicated that GGAT1 and GGAT2 have four aminotransferase activities, namely GGAT, AGAT, GPAT and AOAT. The two recombinant proteins exhibited very similar Km values towards amino acid substrates glutamate and alanine, as well as the oxoacid substrates glyoxylate, pyruvate and 2-oxoglutarate. AOAT2 (GGAT2), which is predicted to be located in the peroxisome, is likely involved in photorespiration.
2. glyoxylate + L-serine <=> glycine + 3-hydroxypyruvate (EC 2.6.1.45)
   enzyme: serine:glyoxylate aminotransferase [Arabidopsis thaliana], encoded by AGT1 (AT2G13360); located in peroxisome. Note: In Arabidopsis, the donor for aminotransfer can either be a serine or a glutamate. Serine:glyoxylate aminotransferase encoded by AGT1 is a homodimer. The purified recombinant protein has the highest activity with the serine:glyoxylate transamination. It also catalyzed alanine:glyoxylate transamination and serine:pyruvate transamination with much lower specific activity.
3. L-threonine <=> glycine + acetaldehyde (EC 4.1.2.48, 4.1.2.5)
   enzyme: threonine aldolase [Arabidopsis thaliana], encoded by THA2 (AT3G04520), THA1 (AT1G08630); evidence: PMID 17172352. Note: There are two genes in Arabidopsis encoding functional threonine aldolase, THA1 and THA2. The two genes have overlapping yet distinct expression patterns. THA1 is primarily expressed in seeds and seedlings, whereas THA2 is expressed in vascular tissues throughout the plant. Knock-out mutants of THA1 have a 50-fold buildup of threonine and a 50% decrease of glycine content in seedlings. Knock-out mutants of THA2 is lethal. The THA2 mutant can be rescued by overproduction of threonine deaminase, another route of threonine degradation, indicating that over-accumulation of threonine rather than the decrease of glycine causes the lethal phenotype. It also indicates that glycine production via the threonine aldolase route is not essential in Arabidopsis.
4. L-serine + a tetrahydrofolate <=> glycine + a 5,10-methylenetetrahydrofolate + H2O (EC 2.1.2.1)
   enzyme: serine hydroxymethyltransferase [Arabidopsis thaliana], gene not recorded; located in mitochondrion; evidence: PMID 2201683, 1536856, 11087421, 8480361, 15888445. Note: A mutant of the serine hydroxymethyltransferase has been reported in Arabidopsis and later mapped to AT4G37930, but several potential homologs of this enzyme are reported for Arabidopsis (see Gene-Reaction schematic below). Serine hydroxymethyltransferase (SHMT) catalyzes the reversible conversion of 5,10-methylene-tetrahydrofolate and glycine to form serine and tetrahydrofolate. It was demonstrated that this enzyme possesses a second catalytic activity converting 5,10-methenyl-tetrahydrofolate to 5-formyl-tetrahydrofolate in the presence of glycine as shown for isolated SHMT from rabbit liver and E. coli. The SHMT prefers polyglutamylated substrates (Km = 40 uM) to monoglutamylated substrates (140 uM). This enzyme is thought to be the main catalyst for 5-formyl-tetrahydrofolate (5-CHO-THF) formation in plants as well but a spontaneous hydrolysis of 5,10-methenyl-tetrahydrofolate to 5-CHO-THF may also occur. The role of 5-CHO-THF in the C1-metabolism still remains to be solved. 5-CHO-THF is the most stable natural folate and the only one that does not serve as a cofactor in one-carbon metabolism. Instead, 5-CHO-THF is a potent inhibitor of SHMT and most other folatedependent enzymes in vitro and thought to be regulated by 5-formyltetrahydrofolate cycloligase during photorespiration.
   enzyme: serine hydroxymethyltransferase [Arabidopsis thaliana], encoded by AT4G37930; evidence: PMID 16661733, 15659103, 2201683, 1536856, 8480361, 15888445. Note: A mutant of the serine hydroxymethyltransferase (originally called stm and later renamed shmt1 and shm1 [PMID 10806255]) has been reported in Arabidopsis [PMID 16661733] and later mapped to AT4G37930. Several potential homologs of this enzyme are reported for Arabidopsis (see Gene-Reaction schematic below). Serine hydroxymethyltransferase (SHMT) catalyzes the reversible conversion of 5,10-methylene-tetrahydrofolate and glycine to form serine and tetrahydrofolate. It was demonstrated that this enzyme possesses a second catalytic activity converting 5,10-methenyl-tetrahydrofolate to 5-formyl-tetrahydrofolate in the presence of glycine as shown for isolated SHMT from rabbit liver and E. coli. The SHMT prefers polyglutamylated substrates (Km = 40 uM) to monoglutamylated substrates (140 uM). This enzyme is thought to be the main catalyst for 5-formyl-tetrahydrofolate (5-CHO-THF) formation in plants as well but a spontaneous hydrolysis of 5,10-methenyl-tetrahydrofolate to 5-CHO-THF may also occur [PMID 11087421, 15888445]. The role of 5-CHO-THF in the C1-metabolism still remains to be solved. 5-CHO-THF is the most stable natural folate and the only one that does not serve as a cofactor in one-carbon metabolism. Instead, 5-CHO-THF is a potent inhibitor of SHMT and most other folatedependent enzymes in vitro and thought to be regulated by 5-formyltetrahydrofolate cycloligase during photorespiration.

Genes (6): AOAT1, AGT1, AOAT2, THA2, THA1, AT4G37930

Pathway name: glycine biosynthesis

Identifier: GLYSYN2-PWY
Pathway class: Glycine Biosynthesis
Linked pathways: glyoxylate -> photorespiration I; L-threonine -> L-threonine biosynthesis; L-serine -> L-serine biosynthesis I
References: PMID 10806255, 17172352, 11309139, 12631323, 12529529

Summary:
In plants, glycine can be generated from at least three routes. One involves serine hydroxymethyltransferase. Serine hydroxymethyltransferase catalyzes a reversible reaction, the interconversion of serine and glycine. The reaction equilibrium slightly favors glycine production. In leaves, during photorespiration when the high concentration of glycine is produced, the reaction is driven towards serine biosynthesis. In roots and other non-photorespiratory tissues, the enzyme more likely contributes to glycine biosynthesis. The Arabidopsis genome has at least five predicted serine hydroxymethyltransferase genes. Two of them have mitochondrial targeting signals, and the other three don't have any organelle targeting signals and probably cytosolic[PMID 10806255]. However, their molecular functions and in vivo roles remain to be characterized. Another route of glycine biosynthesis is via threonine aldolase, which converts threonine to glycine and acetaldehyde. There are two genes in Arabidopsis encoding functional threonine aldolase. Knock-out mutants of THA1 have a 50-fold buildup of threonine and a 50% decrease of glycine content in seedlings. Knock-out mutants of THA2 is lethal. The THA2 mutant can be rescued by overproduction of threonine deaminase, another route of threonine degradation, indicating that over-accumulation of threonine rather than the decrease of glycine causes the lethal phenotype. It also indicates that glycine production via the threonine aldolase route is not essential in Arabidopsis[PMID 17172352]. Glycine can also be produced from glyoxylate by glyoxylate aminotransferase. There are at least two distinct types of glyoxylate aminotransferase activities in plants. One has primarily serine:glyoxylate aminotransferase activity, the other exhibits primarily glutamate:glyoxylate aminotransferase activity. In Arabidopsis, a single gene, AGT1, encodes the former enzyme, whereas two genes AOAT1 (GGAT1) and AOAT2 (GGAT2) are responsible for the later enzyme activity. Mutations of AGT1 or AOAT1 indicate that both genes are important for photorespiration in the peroxisome[PMID 11309139, 12631323].
